Zfp784 (MGI:MGI:3606042)
GO-CAM causal activity model. Organism: Mus musculus.

Annotated activities:
- Zfp784 acts causally upstream of or within hematopoietic progenitor cell differentiation [PMID 24029230]